Ortholog: trimethylamine---corrinoid protein Co-methyltransferase
KEGG ortholog K14083
Symbol: mttB
EC: 2.1.1.250

Reactions catalysed
Trimethylamine + Coenzyme M <=> 2-(Methylthio)ethanesulfonate + Dimethylamine (R09124)
Trimethylamine + Co(I) corrinoid protein <=> Dimethylamine + Methyl-Co(III) corrinoid protein (R10016)

Pathways
Methane metabolism (map00680)
Metabolic pathways (map01100)
Microbial metabolism in diverse environments (map01120)
Carbon metabolism (map01200)

Modules
Methanogenesis, methylamine/dimethylamine/trimethylamine => methane (M00563)

Functional classification
Enzymes > 2. Transferases > 2.1  Transferring one-carbon groups > 2.1.1  Methyltransferases > 2.1.1.250  trimethylamine---corrinoid protein Co-methyltransferase

Cross-references
COG: COG5598

References
Pritchett MA and Metcalf WW. Genetic, physiological and biochemical characterization of multiple methanol methyltransferase isozymes in Methanosarcina acetivorans C2A. Mol Microbiol 56:1183-94 (2005) doi:10.1111/j.1365-2958.2005.04616.x
Paul L et al. The trimethylamine methyltransferase gene and multiple dimethylamine methyltransferase genes of Methanosarcina barkeri contain in-frame and read-through amber codons. J Bacteriol 182:2520-9 (2000) doi:10.1128/JB.182.9.2520-2529.2000
